CHD6 (chromodomain helicase DNA binding protein 6)
Signalling relations curated in SPIKE. Organism: Homo sapiens.

Member of: CHD (family)
Upstream: ATM regulates (effect not stated) CHD6 by phosphorylation. Homolog of Mice gene  Chd6  ID  71389 [Matsuoka 2007, PMID 17525332]
Interacts with: ARAF (Y2H) [PMID 20936779]; ZFYVE9 (IP) [PMID 15231748, 16713569]; TOLLIP (Y2H) [PMID 20936779]